Complex: Phosphatidylinositol 3-kinase complex, class III, type I
Organism: Saccharomyces cerevisiae S288C
Complex Portal accession: CPX-1881
Also called: VPS34 PI3-kinase complex I; Vps34 Ptdins 3-kinase complex I

Catalyzes phosphorylation of phosphatidyl inositol, one of the major phospholipids in the cell, specifically at the d-3 position of the inositol ring, to generate PtdIns(3)P (CHEBI:17283). The formation of PtdIns(3)P is crucial for membrane recruitment of ATG proteins and the early stage of autophagosome formation

Properties: VPS34 and VPS15 intertwine in an anti-parallel fashion, with each of the three domains of VPS15 [kinase and helical (KINHEAT), and WD40] interacting with at least one domain of VPS34 [C2, helical and kinase (HELCAT)]

Gene Ontology: 1-phosphatidylinositol-3-kinase activity (GO:0016303); phosphatidylinositol 3-kinase complex, class III, type I (GO:0034271); autophagy (GO:0006914); phosphatidylinositol phosphorylation (GO:0046854); phagophore assembly site membrane (GO:0034045)

Components:
1. VPS15 (Serine/threonine-protein kinase VPS15, UniProt P22219)
2. VPS34 (Phosphatidylinositol 3-kinase VPS34, UniProt P22543)
3. ATG14 (Autophagy-related protein 14, UniProt P38270)
4. VPS30 (Vacuolar protein sorting-associated protein 30, UniProt Q02948)
5. ATG38 (PtdIns3K complex I subunit atg38, UniProt Q05789), 2 copies

EC: 2.7.1.137
Evidence: physical interaction evidence used in manual assertion (ECO:0000353); intact:EBI-11703226
References: PMID 18533003, PMID 24165940